Automatic matches of the figure's words to Homo sapiens gene names (unchecked): MSC, CD24, CD34, BMP2, BMP4, FGF10, FGF21

Caption: . Hypothesis of the adipocyte life cycle in white adipose tissue. The common routinely pathway is indicated in the centre of the figure (large thick arrows), suggesting the pathway pre-adipocyte-mature adipocyte-delipided adipocyte, which then evolves to a post-adipocyte. This can give rise to adipocytes (1), adipocyte derived stem cells (ADSCs), which then will evolve to adipocytes directly (2) or via a pre-adipocytic pathway (3). Moreover, mature adipocytes can evolve to dedifferentiated adipose tissue (DFAT) cells (4), which might be confused with the stem pool of fibrblast-like cells. In this pool, stromal vascular fraction (SVF) cells are precursors of CD24 non expressing stem cells, which will give rise to white adipocytes (5), while the CD24+ SVF pool, which represent the stem cell population together with mesenchymal stem cells (MSCs) (6) will originate beige adipocytes (7). Factors produced by cells (inside the panel) and soluble mediators (out of the panel), which act in this process, are indicated. PPAR: peroxisome proliferator-activated receptor, BMP: bone morphogenetic protein.
Paper: Oxidative Stress, Nutrition and Cancer: Friends or Foes?. Salvatore Chirumbolo. World J Mens Health. 2021 Jan;39(1):19-30. PMC7752511, F1
Pathway figure: Oxidative Stress, Nutrition and Cancer: Friends or Foes?
